MIBiG BGC0000592: microviridin B

Organism: Microcystis aeruginosa NIES-298 (NCBI taxon 449468)
Biosynthetic class: ribosomal, RiPP (RiPP type Microviridin)
Locus: AM943877.1. Evidence linking the locus to the compound: Heterologous expression
Annotation: completeness complete, quality questionable.

Compounds
- microviridin B: C84H106N16O24, 1722.7566 Da; SMILES CC(C)C[C@@H]1NC(=O)[C@@H](NC(=O)[C@@H](NC(=O)CNC(=O)[C@H](CC2=CC=CC=C2)NC(C)=O)[C@@H](C)O)[C@@H](C)OC(=O)C[C@@H]2NC(=O)[C@@H]3COC(=O)CC[C@H](NC(=O)[C@H](CC4=CC5=CC=CC=C5N4)NC2=O)C(=O)N[C@@H](CCC(=O)NCCCC[C@H](NC1=O)C(=O)N[C@@H](CC1=CC=C(O)C=C1)C(=O)N1CCC[C@H]1C(=O)N3)C(=O)N[C@@H](CC1=CC=C(O)C=C1)C(O)=O; bioactivity: inhibitor; database ids npatlas:NPA011740

Genes, in cluster order
- mdnA (CAQ16116.1): microviridin precursor. predicted role: biosynthetic; domains mvnA, mvd
- mdnB (CAQ16117.1): ATP grasp ligase
- mdnC (CAQ16118.1): ATP grasp ligase
- mdnD (CAQ16119.1): acetyltransferase. predicted role: biosynthetic, additional
- mdnE (CAQ16120.1): ABC transporter. predicted role: transport

References: PMID 18683268, PMID 22118675